Metabolic Adaptation and Cellular Stress Response As Targets for Cancer Therapy
Metabolic Adaptation and Cellular Stress Response As Targets for Cancer Therapy. Chang Jun Lee, et al. World J Mens Health. 2024 Jan;42(1). PMC10782118, F2

Cancer cells evade cellular stress-induced cell death through activation of metabolic alteration and damage response pathway. Cancer cells manage to respond to and adapt to cellular stress by activating specific cellular pathways related to metabolic alterations and damage response. These pathways include DNA damage response, energy response, and oxidative stress response. Cancer cells adapt and survive stress-induced cell death by altering their metabolism in response to cellular stress that triggers regulated cell death. Understanding these mechanisms is crucial for developing effective strategies to target cancer cells and improve treatment outcomes
